Pathway figure: Endoplasmic Reticulum Stress and miRNA Impairment in Aging and Age-Related Diseases
Paper: Endoplasmic Reticulum Stress and miRNA Impairment in Aging and Age-Related Diseases. Tugce Demirel-Yalciner, et al. Front Aging. 2021;2:790702. PMC9261320, F2
Text mining of the figure suggests these Homo sapiens genes: ATF6, EIF2A, ATF4, BORA, XBP1, TRAF2

Caption: Unfolded protein response signaling with their regulating microRNAs. miRNAs have a crucial role in shaping the UPR, while miRNA expression is also regulated by UPR. miR-181, miR-30, miR-199a, miR-495, and miR-375 negatively regulates GRP78. On the other hand, miR-322 suppresses IRE1. XBP1 and RIDD signaling, members of IRE1 branch in UPR, regulate miR-153, miR-346, miR-34a, miR-17, miR-96, and miR-125b. Additionally, miR-34c, miR-665, and miR-30c are known to target XBP1, while miR-26a suppresses eIF2α, reducing the protein translation. Certain miRNAs also form a link between UPR branches. In this direction, PERK-mediated miR-30c activation inhibits XBP1 pathway and establishes a negative crosstalk between PERK and IRE1 branches of UPR.
